myo-inositol hexakisphosphate(12-) (Homo sapiens): relations recorded in HumanCyc
Pathway Commons derived these pairs by rule from the database's reactions. Any PMIDs belong to those reactions, and may not test the pair.

myo-inositol hexakisphosphate(12-) is used to produce 1D-myo-inositol 1,2,3,4,5-pentakisphosphate(10-); 1D-myo-inositol 1,2,3,5,6-pentakisphosphate(10-); 1D-myo-inositol 1,2,4,5,6-pentakisphosphate(10-); 1L-myo-inositol 1,2,3,4,6-pentakisphosphate(10-); myo-inositol 1,3,4,5,6-pentakisphosphate.